markers (GINsim logical model, repository ozlembahar/devo-logic)


Species
- Hh: levels 0-1; fixed
- Patched: symbol Ptc; levels 0-1. In the embryo, the distribution of Hh is regulated by the receptor Patched (Ptc).  In the absence of Hh binding, Ptc suppresses the function of Smoothened (Smo) (Taipale et al., 2002).  ﻿Although Ptc represses gsb expression in row 4 cells, this regulatory interaction is absent in row 5 cells and both genes are expressed.  ﻿Although Ptc represses gsbexpression in row 4 cells, this regulatory interaction is absent in row 5 cells and both genes are expressed (Fig. 4). The ability of cells in row 5 to express gsb, in spite of the presence of Ptc, enables these cells to assume row 5 rather than ro
- Smo: levels 0-1
- Pka: levels 0-1
- Ci: symbol Ci_act; levels 0-1. Cubitus interruptus (Ci) is the downstream transcription factor of Hh signalling (Hosono et al., 2003).  Ci exists in an activatory and an inhbitory forms.  Th node Ci here represents the activatory form. Hh signalling prmotes promotes the development of VM and FB via Ci (Azpiazu et al., 1996 ; Reichmann et al.,1998).
- Ci: symbol Ci_rep; levels 0-1. Cubitus interruptus (Ci) is the downstream transcription factor of Hh signalling (Hosono et al., 2003).  Ci exists in an activatory and an inhbitory forms.  Th node Ci here represents the activatory form. Hh signalling prmotes promotes the development of VM and FB via Ci (Azpiazu et al., 1996 ; Reichmann et al.,1998).
- Wg: levels 0-1; fixed
- Fz: levels 0-1
- Arm: levels 0-1
- Pan: levels 0-1
- Epidermal growth factor receptor: symbol Egfr; levels 0-1; fixed. DER (Drosophila Epidermal growth factor Receptor homolog), has been shown to fulfill multiple roles during  development. In the embryo, it plays a role in the establishment of ventral ectodermal fates and differentiation of the midline glial cells (Raz and Shilo, 1991, 1992), Malpighian tubule development (Baumann and Skaer, 1993), germ-band retraction, and head development (Schejter and Shilo, 1989; Clifford and Schiipbach 1990).  During imaginal disc development, DER was shown to be essential for the proliferation of disc cells (Clifford and  Schfpbach, 1990), vein and bristle formation in t
- Rolled or MAPK, dpERK: symbol Rl; levels 0-1. Rolled (RL) is essential to the proper functioning of the RAS signalling pathway. After phosphorylation by  DSOR1 and translocation in the nucleus, RL phosphorylates PNT, enabling it to activate pathway target genes.   Cells with a loss of function in rolled, as expected, produce the same cell-death phenotype as seen in an EGF loss of function [43]
- Pointed: symbol Pnt; levels 0-1
- pGro: levels 0-1
- Gro: levels 0-1
- wg: levels 0-1
- en: levels 0-1
- hh: levels 0-1. Hh plays role in delimination of row 6 NBs.()
- gsb: levels 0-1. ﻿Although Ptc represses gsbexpression in row 4 cells, this regulatory interaction is absent in row 5 cells and both genes are expressed (Bhat,1999)
- vnd: levels 0-1. ﻿﻿vnd begins to exert its influence on Nb specification as early as the proneural cluster ﻿stage as, in addition to activation of AS-C (Skeath et al. 1994), it also controls activation of two other genes, hkb and svp, in the proneural clusters. In   We find that in vnd embryos, intermediate column markers are ectopically expressed in the ventral column. Ind is detected in both ventral and intermediate column neuroectoderm (Fig. 3B; Table 1) and neuroblasts (Fig. 3E; Table 1), although because some ventral neuroblasts do not form in vnd embryos, the intermediate column neu- roblasts often shift
- ind: levels 0-1
- msh: levels 0-1. ﻿where the msh domain is patterned due to repression of dpp  Transient: The initial msh expression in the dorsal neuroectoderm was transient and largely disappeared by late stage 9  ﻿Strong repression of ind in dorsal neuro- ectodermal cells near the epidermal source of Dpp relieves Ind-dependent repression ofmsh in adorsal-most stripe ofneuroectodermal cells. Con- sistent with these genetic findings, biochemical studies have identified SEs mediating BMP re- pression in cis-regulatory modules (CRMs) of the msh versus ind genes. Mad/Med/Shn complexes bind with higher affinity to an SE site in t
- svp: levels 0-1. ﻿vnd controls activation of two other genes, hkb and svp, in the proneural clusters doi:10.1101/gad.12.22.3613Genes & Dev. 1998. 12: 3613-3624Cold Spring Harbor Laboratory Press ﻿normal svp expression is lack- ing in the mutant in the ventral proneural cluster c5-2 (A,B), also lacking is a svp- expressing Nb 5-2 (C,D); at stage 10, all the svp-expressing ventral Nbs 4-1, 5-2, and 7-1 are missing (E,F).
- ac: levels 0-1. ﻿﻿We find that the ac protein is first expressed in a segmentally repeating pattern of clusters of 5-7 ectodermal cells arranged in columns along the ventral neuroectoderm. Even though 5-7 cells initially express ac protein only one, the NB, retains ac protein expression, while the other cells rapidly lose ac protein expression.    Genetic interaction and molecular experiments indicate that Dichaete and Ind phys- ically interact and bind to the ac enhancer to repress ac ex- pression in the intermediate column (Zhao and Skeath 2002; Zhao et al. 2007); Dichaete and Vnd also directly interact, bu
- hkb: levels 0-1. ﻿The hkb gene is expressed in eight NBs from rows 1, 2, 4, 5, and 7, and earlier in the corresponding neuroectodermal cells (McDonald and Doe 1997); Hkb, a TF, is required for a variety ofdifferentiated neuronal properties, including axon guidance and neurotransmitter synthesis.   ﻿Both Wg and Hh activate hkb expression in the neuroectoderm and NBs, and multiple re- pressors act to restrict its expression. En is expressed in neuro- ectodermal rows 6/7 and partially represses hkb expression in those rows; Gsb is expressed in NB rows 5 and 6, and represses hkb expression in specificNBs (e.g.,NB5
- NB5_6: levels 0-1
- NB5_3: levels 0-1. ﻿Loss of ind function results in loss of intermediate-column neuroblasts and intermediate-column-derived neurons
- NB5_2: levels 0-1
- NB7_4: levels 0-1. Beginning at stage 10, msh expression was re-initiated in many dorsal S3-S5 NBs and their putative neuroectodermal proneural clusters
- NB7_1: levels 0-1. ﻿Targeted ectopic expression of Vnd promotes ventral-like fates in intermediate and dorsal Nbs and in their progeny

Logical rules
- Patched: level 1 if not Hh; otherwise 0
   inputs: Hh (inhibits)
   PMID 12192414
- Smo: level 1 if not Ptc; otherwise 0
   inputs: Patched (inhibits)
- Pka: level 1 if not Smo; otherwise 0
   inputs: Smo (inhibits)
- Ci (Ci_act): level 1 if Smo and not en; otherwise 0
   inputs: Smo (activates), en (inhibits)
   PMID 8985186, PMID 9435291
- Ci (Ci_rep): level 1 if Pka and not en; otherwise 0
   inputs: Pka (activates), en (inhibits)
   PMID 8985186, PMID 9435291
- Fz: level 1 if Wg; otherwise 0
   inputs: Wg (activates)
- Arm: level 1 if Fz; otherwise 0
   inputs: Fz (activates)
- Pan: level 1 if Arm; otherwise 0
   inputs: Arm (activates)
- Rolled or MAPK, dpERK: level 1 if Egfr; otherwise 0
   inputs: Epidermal growth factor receptor (activates)
   PMID 16600911
- Pointed: level 1 if Rl; otherwise 0
   inputs: Rolled or MAPK, dpERK (activates)
- pGro: level 1 if Rl or pGro; otherwise 0
   inputs: pGro (activates), Rolled or MAPK, dpERK (activates)
- Gro: level 1 if not pGro; otherwise 0
   inputs: pGro (inhibits)
- wg: level 1 if (Ci_act and not Ci_rep) or (Ci_act and not Ci_rep and gsb); otherwise 0
   inputs: Ci (Ci_rep) (inhibits), gsb (activates), Ci (Ci_act) (activates)
- en: level 1 if Pan; otherwise 0
   inputs: Pan (activates)
- hh: level 1 if en and not Ci_rep; otherwise 0
   inputs: Ci (Ci_rep) (inhibits), en (activates)
- gsb: level 1 if wg or not Ptc; otherwise 0
   inputs: Patched (inhibits), wg (activates)
- vnd: level 1 if Pnt and not ind; otherwise 0
   inputs: Pointed (activates), ind (inhibits)
- ind: level 1 if not vnd and not Gro; otherwise 0
   inputs: vnd (inhibits), Gro (inhibits)
- msh: level 1 if not vnd and not ind; otherwise 0
   inputs: vnd (inhibits), ind (inhibits)
- svp: level 1 if vnd; otherwise 0
   inputs: vnd (activates)
- ac: level 1 if not ind and vnd; otherwise 0
   inputs: vnd (activates), ind (inhibits)
- hkb: level 1 if not gsb and not en; otherwise 0
   inputs: gsb (inhibits), vnd (activates), en (inhibits)
- NB5_6: level 1 if wg and gsb; otherwise 0
   inputs: gsb (activates), wg (activates)
- NB5_3: level 1 if wg and ind and gsb; otherwise 0
   inputs: gsb (activates), wg (activates), ind (activates)
- NB5_2: level 1 if wg and vnd and gsb and svp; otherwise 0
   inputs: gsb (activates), wg (activates), vnd (activates), svp (activates)
- NB7_4: level 1 if en and ac; otherwise 0
   inputs: ac (activates), en (activates)
- NB7_1: level 1 if en and vnd and gsb and ac; otherwise 0
   inputs: gsb (activates), vnd (activates), ac (activates), en (activates)